Transcription factor: Stat3 (signal transducer and activator of transcription 3)
Organism: Mus musculus
Source: TRRUST v2
Content: regulatory links found by sentence-based text mining and checked by hand

Activated targets (40):
- Cdkn2d (cyclin dependent kinase inhibitor 2D): PMID 10779764
- Tgfb1 (transforming growth factor, beta 1): PMID 16474852
- Prdm1 (PR domain containing 1, with ZNF domain): PMID 20064451
- Sox6 (SRY (sex determining region Y)-box 6): PMID 21094641, 24066135
- Igfbp5 (insulin-like growth factor binding protein 5): PMID 12611881
- Hif1a (hypoxia inducible factor 1, alpha subunit): PMID 16007214, 17557905, 18644974
- Fos (Fos proto-oncogene, AP-1 transcription factor subunit): PMID 14737107, 16293640, 8071311
- Mmp2 (matrix metallopeptidase 2): PMID 15116091
- Batf (basic leucine zipper transcription factor, ATF-like): PMID 12444555, 21296860
- Stat3 (signal transducer and activator of transcription 3): PMID 9497331
- Tcf4 (transcription factor 4): PMID 23033267
- Trh (thyrotropin releasing hormone): PMID 14764630
- Rc3h1 (RING CCCH (C3H) domains 1): PMID 25062971
- Akt1 (Akt serine/threonine kinase 1): PMID 16007214
- Mt1 (metallothionein 1): PMID 9854025
- S1pr1 (sphingosine-1-phosphate receptor 1): PMID 21102457
- Mir21a (microRNA 21a): PMID 23416424
- Twist2 (twist basic helix-loop-helix transcription factor 2): PMID 23161342
- Jak3 (Janus kinase 3): PMID 14976041, 16518416
- Twist1 (twist basic helix-loop-helix transcription factor 1): PMID 23161342
- Nhlh2 (nescient helix loop helix 2): PMID 24486192
- Klf4 (Kruppel-like transcription factor 4 (gut)): PMID 19951688
- Nos2 (nitric oxide synthase 2, inducible): PMID 14978160
- Pten (phosphatase and tensin homolog): PMID 22055460
- Spi1 (Spi-1 proto-oncogene): PMID 11889125, 23727242
- Cebpd (CCAAT/enhancer binding protein delta): PMID 10867011, 16293640
- Il6 (interleukin 6): PMID 11049111
- Vip (vasoactive intestinal polypeptide): PMID 18055217
- Col1a1 (collagen, type I, alpha 1): PMID 22684844
- Vegfa (vascular endothelial growth factor A): PMID 17557905, 18021292
- Egr1 (early growth response 1): PMID 25012664
- Lif (leukemia inhibitory factor): PMID 19951688
- Gfap (glial fibrillary acidic protein): PMID 17161614, 11740937, 23832770
- Nt5e (5' nucleotidase, ecto): PMID 22406269
- Entpd1 (ectonucleoside triphosphate diphosphohydrolase 1): PMID 22406269
- Il23a (interleukin 23, alpha subunit p19): PMID 19185846
- Socs3 (suppressor of cytokine signaling 3): PMID 10359822, 19759305, 22179221, 17947670, 18571793, 22349108
- Hgf (hepatocyte growth factor): PMID 17967179, 16407846
- Cxcl11 (chemokine (C-X-C motif) ligand 11): PMID 17202361
- Maf (MAF bZIP transcription factor): PMID 15728480

Repressed targets (9):
- Bcl2l1 (BCL2-like 1): PMID 20067773
- Nostrin (nitric oxide synthase trafficker): PMID 21183735
- Il12a (interleukin 12a): PMID 19185846
- Myc (Myc proto-oncogene, bHLH transcription factor): PMID 20067773, 15673569
- Bcl2 (B cell leukemia/lymphoma 2): PMID 22260960, 10748100
- Gfi1 (growth factor independent 1 transcription repressor): PMID 22406269
- Trp53 (transformation related protein 53): PMID 16107692
- Rela (Rela proto-oncogene, NFKB subunit): PMID 12057007
- Srebf1 (sterol regulatory element binding transcription factor 1): PMID 15240880

Targets reported both ways (2):
- Cav1 (caveolin 1, caveolae protein): PMID 21622714
- Mmp9 (matrix metallopeptidase 9): PMID 18985009, 20067773

Targets, direction not stated (28):
- Pnp (purine-nucleoside phosphorylase): PMID 16293640
- Reg3g (regenerating islet-derived 3 gamma): PMID 23401489
- Mmp1a (matrix metallopeptidase 1a (interstitial collagenase)): PMID 16205632, 17460772
- Pik3r1 (phosphoinositide-3-kinase regulatory subunit 1): PMID 15793565
- Il21 (interleukin 21): PMID 17884812
- Pcsk1 (proprotein convertase subtilisin/kexin type 1): PMID 18356286
- Bace1 (beta-site APP cleaving enzyme 1): PMID 18341989
- Il10 (interleukin 10): PMID 18848473, 15972681
- Eed (embryonic ectoderm development): PMID 18201968
- Muc1 (mucin 1, transmembrane): PMID 15485908
- Ccnd1 (cyclin D1): PMID 12147685, 16510571, 23329648
- Rnls (renalase, FAD-dependent amine oxidase): PMID 25295465
- Mdc1 (mediator of DNA damage checkpoint 1): PMID 20804538
- Slc9a3 (solute carrier family 9 (sodium/hydrogen exchanger), member 3): PMID 17276988
- Ccnd3 (cyclin D3): PMID 8661116
- Pkd1 (polycystin 1, transient receptor potential channel interacting): PMID 18356286
- Il17f (interleukin 17F): PMID 16698929
- Phb1 (prohibitin 1): PMID 17324931
- Hamp (hepcidin antimicrobial peptide): PMID 25232250
- Ccl20 (C-C motif chemokine ligand 20): PMID 22319003
- Ccnd2 (cyclin D2): PMID 12147685
- Tnf (tumor necrosis factor): PMID 11028563
- Nkx2-5 (NK2 homeobox 5): PMID 20522556
- Nr0b1 (nuclear receptor subfamily 0, group B, member 1): PMID 18471437
- Cdkn1b (cyclin dependent kinase inhibitor 1B): PMID 10918585
- Epor (erythropoietin receptor): PMID 15730854
- Ly6a (lymphocyte antigen 6 family member A): PMID 24038534
- Wnt3a (WNT family member 3A): PMID 18724388
